Candidate Homo sapiens genes, from OCR of the figure and alias matching: CTNNB1, GSK3B, CD44, VCAM1
Candidate Mus musculus genes, from OCR of the figure and alias matching: Ctnnb1, Gsk3b, Cd44

Caption: Overview of CAM-DR in leukemia. Cadherin, selectin, and integrin contribute to drug-resistance and metastasis upon engagement with their ligands in the BM. Homotropic engagment of cadherins can protect leukemia cells from chemotherapy (reference , ) by modulating Wnt signaling and promote self-renewal of LSCs (reference , , ). Leukemia cells can also bind to E-selectin expressed on endothelial cells through expressed selectin ligands on their surface (ref , ). Interruption of E-selectin mediated interaction between leukemia and endothelial cells is actively being investigated in many clinical trials (ref ). Integrin binding to BM stromal cells, ECM or counter receptors activates pro-survival signaling pathways such as PI3K/AKT and Ras/ERK pathway (ref , , , ).
Paper: Cadherins, Selectins, and Integrins in CAM-DR in Leukemia. Hye Na Kim, et al. Front Oncol. 2020;10:592733. PMC7793796, F5
Pathway figure: CAM-DR in leukemia
